A KEGG ortholog group

## Functional classification
- KEGG Orthology (KO) > Not Included in Pathway or Brite > Unclassified: metabolism > Enzymes with EC numbers
- Enzymes > 2. Transferases > 2.3  Acyltransferases > 2.3.2  Aminoacyltransferases > 2.3.2.20  this ortholog

This ortholog is cyclo(L-leucyl-L-phenylalanyl) synthase.
KEGG ortholog K21382
Symbol: albC
EC: 2.3.2.20

## References
- Gondry M et al. Cyclodipeptide synthases are a family of tRNA-dependent peptide bond-forming enzymes. Nat Chem Biol 5:414-20 (2009) PMID:19430487
